Impaired, Spermatogenesis leads to decreased, Fertility
Key event relationship 2274, AOP-Wiki
Upstream event: Impaired, Spermatogenesis
Downstream event: decreased, Fertility

Taxa (evidence): rodents (high), teleost fish (high)
Life stages: Adult, reproductively mature (high)
Sex: Male (high)

Part of:
- Inhibition of 11β-Hydroxysteroid Dehydrogenase leading to decreased population trajectory (AOP 348)

Description:
Spermatogenesis is a multiphase process of cellular transformation that produces mature male gametes known as sperm for sexual reproduction (Kang et al., 2015). The process of spermatogenesis can be broken down into 3 phases: the mitotic proliferation of spermatogonia, meiosis, and post meiotic differentiation(spermiogenesis) (Boulanger et al., 2015). Male fertility is dependent on the quantity as well as the proper cellular morphology of the sperm formed in the testes (Chen et al., 2020). The fusion of sperm and oocytes is the key step for the beginning of life known as fertilization (Alavi et al., 2019). Impaired spermatogenesis may impact fertility and, consequently, also reduce reproduction.

Evidence collection:
The majority of papers used in evidence supporting the key event relationship were found through AbstractSifter, a Microsoft Excel-based application that extracts papers from PubMed. AbstractSifter ranks abstracts based on their relevance through key search and filter terms. Initial papers were found through the search engine, Google Scholar, utilizing the search terms “Impaired spermatogenesis male infertility” and “Impaired spermatogenesis male infertility in fish”. These papers were used to help curate search and filter terms used in Abstract Sifter. This search yielded 41600 search results but only papers found on the first page of results were further examined. In AbstractSifter, 3 different searches were done to curate a subset of 40 papers. Search terms for the 3 searches included “spermatogenesis AND fish” and “spermatogenesis AND zebrafish” which yielded an initial set of 1587 and 192 results respectively. Filter terms for the 3 searches included “male, infertility, and reduced”, “male, infertility, and impaired”, and “male and infertil”. The first 2 filter set of words were used for the spermatogenesis and fish search which yielded 9 and 11 papers respectively. The last set of filter terms was used for the spermatogenesis and zebrafish search which yielded a respective 25 papers. Additional sources used towards the weight of evidence were provided through expert knowledge and found through sources in papers initially curated in the AbstractSifter search.

Weight of evidence:
Evidence supporting the KER is shown below.
Table 1: Concordance Table (A-Ha)
Species | Experimental design | Evidence of Impaired Spermatogenesis (IS) | Evidence of Impaired Fertility (IR) | IS observed? | IR observed? | Citation | Notes
Persian sturgeon (Acipenser persicus) | 0 minutes frozen/thawed | No sperm quality difference from fresh sperm | No significant difference in fertilization or hatching rate | No | No | Aramli and Nazari, 2014 | Cryopreserved for a certain period of time (storage wise)
30 minutes frozen/thawed | No significant sperm quality difference from fresh sperm | No significant difference in fertilization or hatching rate | No | No
60 minutes frozen/thawed | Decreased sperm duration and motility Decreased percentage of mitotic cells | Decreased fertilization rate and hatching rate | Yes | Yes
Zebrafish (Danio rerio) | 1 nM BPA exposure for 2 continuous generations | Decreased sperm density (2.25 x 10^9/g of F1 & 2.34 x 10^9/g of F2 vs 2.8 x 10^9/g) Decreased sperm quality as measured by motility, velocity, ATP content and lipid peroxidation in F1 and F2 males | Delayed hatching at 48hpf and increased malformation and mortality were found in the offspring from BPA exposed F2 | Yes | Yes | Chen et al., 2015 |
Tilapia (Oreochromis niloticus) | CRISPR/Cas9 mediated mutation of eEF1A1b; F1 sampled at 90, 120, 150 and 180 days after hatch | Significant downregulation of key genes involving spermatogenesis Reduced motility Spermatogenesis arrested and caused reduced # of spermatogonia and spermatocytes Altered morphology Delayed spermatogenesis | Reduced in vitro fertilization rate (5%) vs 80% in WT | Yes | Yes | Chen et al., 2017 | eEF1A1b - elongation factor
Zebrafish (Danio rerio) milt | 2 uM of ruthenium red (RR) | Experienced inhibition of sperm motility and increased progressive sperm % loss (82.1% and 79.4% vs 93.5% and 90.8% for control) | Fertility not evaluated | Yes | N/A | Chen et al., 2020 | RR - noncompetitive TRPV antagonist which has been proved to block zebrafish Trpv1 was applied RR was applied to the milt of the sperm in vitro fertilization test
10 uM of RR | Experienced inhibition of sperm motility and increased progressive sperm % loss even greater than 2 uM (64% and 58%) | Only experienced a decrease in fertility rate when sperm concentration was decreased to 1.5 x 10^4/ml (37.2% vs 66.4% in control) | Yes | Yes
50 uM of RR | Experienced inhibition of sperm motility and increased progressive sperm % loss even greater than 10 uM (9.6% and 3.6%) | Experienced a decrease in fertility rate when sperm concentration was decreased to 1.5 x 10^4/ml and 1.5 x 10^6 /ml (28.7% in 10^4 and 57% in 10^6 with control being 78%) | Yes | Yes
Zebrafish (Danio rerio) | Adult males exposed to 50 nM of rapamycin for 14 days (long-term in vivo drug exposure) | Significantly higher % of immotile sperm No change in frequency of spermatogonia and spermatocytes Increased apoptosis signals Increased frequency of spermatozoa | Males failed to induce spawning Reduction in milt volume with some males failing to produce milt | Yes | No | Chen et al., 2020 | Authors state spermatogenesis was normal, but maturation of sperm impaired Increased apoptosis suggests loss of Sertoli cells impacting sperm maturations in testes treated with rapamycin
Zebrafish (Danio rerio) | Adult males exposed to two concentrations of bis-(2-ethylexhyl) phthalate (DEHP; 0.2 or 20 μg/L) for three weeks | Areas of spermatogonial and spermatid cysts were larger in fish exposed to 20 μg/L of DEHP as compared with controls Testicular area of spermatocyte cysts was lower in males exposed to 0.2 μg/L of DEHP Testicular area occupied by spermatocytes was reduced in fish exposed to DEHP compared to controls, with a concomitant increase in the area occupied by spermatogonia | Both doses of DEHP caused a marked decrease in fertilization success Number of embryos decreased significantly in DEHP-exposed groups compared to controls Total number of embryos reduced (by approximately 90%) in males treated with DEHP (0.2 and 20 μg/L) | Yes | Yes | Corradetti et al., 2013 |
Zebrafish (Danio rerio) | Targeted genetic disruption of Tdrd12 through TALEN techniques | Reduced expression of vasa, dnd, piwil1 and amh in mutants Deformed and apoptotic spermatogonia at 35 dpf found in mutants Lack of spermatozoa at adult stage | Infertile under standard breeding despite being able to induce female egg laying (0% fertilization) | Yes | Yes | Dai et al., 2017 | Tudor domain-related proteins (Tdrds) have been demonstrated to be involved in spermatogenesis and Piwi-interacting RNA (piRNA) pathway
Zebrafish (Danio rerio) | Target-selected mutagenesis of exons 2-4 and 8-10 of mlh1 gene; mutant was outcrossed with WT and then F1 was incrossed for F2 | Post meiosis I stages of spermatogenesis were absent Chromosomes were dispersed throughout nucleus in mutant primary spermatocytes Increased apoptosis Increased primary spermatocytes Reduced # of spermatids and spermatozoa in mutant female x WT male offspring | Infertile under standard breeding where female egg spawn was induced but none of the eggs were fertilized Reduced fertility seen from mutant females and WT male offsprings | Yes | Yes | Feitsma et al., 2007 | Mlh1 is a member of DNA mismatch repair machinery and essential for stabilization of crossovers during first meiotic division
Oryzias latipes and O. curvinotus hybrids | Fertility testing of a cross between Oryzias latipes and O. curvinotus | Sperm nuclei diameters were 1.6 times larger Binucleated spermatids Sometimes had more than one flagellum Abnormalities in # of microtubules More than one pair of centrioles sometimes | Infertile under standard breeding despite being able to induce female egg laying (0% fertilization) | Yes | Yes | Hamaguchi and Sakaizumi, 1992 |
Goldfish (Carassius auratus) | Mature fish exposed to nominal vinclozolin (VZ) concentrations of 100, 400, and 800 μg/L for 1 month | Sperm volume was reduced in fish exposed to VZ in a concentration-dependent manner, and a significant decrease was observed at 800 μg/L compared to control Sperm abnormalities include spermatozoa without flagella or with damaged flagella observed in fish exposed to 400 and 800 μg/L VZ | Sperm motility decreased in fish exposed to 800 μg/L VZ evaluated at 15, 30 and 45 s post activation and in fish exposed to 400 and 800 μg/L VZ at 60 s post activation Sperm velocity evaluated at 15 and 30 s post activation decreased in fish exposed to 800 μg/L VZ | Yes | Yes | Hatef et al., 2012 | Main objective was to study sperm quality (volume, motility and velocity) as endpoints for male fertility

Biological plausibility:
​​​​​​Spermatogenesis is one of the most conserved biological processes from Drosophila to humans (Wu et al., 2016). The process itself is well understood and gametes produced from spermatogenesis are required for sexual reproduction.
Table 2: Concordance Table (Hi - P)
Species | Experimental design | Evidence of Impaired Spermatogenesis (IS) | Evidence of Impaired Fertility (IR) | IS observed? | IR observed? | Citation | Notes
Zebrafish (Danio rerio) | Fish were exposed from 2 to 60 days post-hatch (dph) to nonylphenol (NP; 10, 30, or 100 μg/l nominal) or ethinylestradiol (EE; 1, 10, or 100 ng/l nominal) | Majority of fish exposed to 10 ng/l EE lacked differentiated gonadal tissue (undeveloped gonads) at 60 dph One fish at NP-30 μg/l and two fish at NP-100 μg/l were observed to have ovatestes at 60 dph | Zebrafish exposed to 10 ng/l of EE exhibited a significant reduction in the percent of viable eggs | Yes | Yes | Hill and Janz, 2003 | Due to high mortality in the 100 ng/l EE group, insufficient fish were available for analyses
Zebrafish (Danio rerio); Transgenic (TG) Asp | Metronidazole exposure during the embryo phase for 14-21 days (5 mM concentration exposure for 14 days usually as a concentration of 5mM resulted in complete loss of fluorescence w/o deleterious effects) 5 mM Met treatment after every other day of Met treatment for a week. Transgenic lines exposed to metronidazole (either ASp, Odf, Sam or a combination of the 3) | No large abnormalities were present pre-Met treatment Post-Met treatment, at 4 months, arrest of spermatogenesis at metaphase I was present for transgenic lines AO, AS, and OS. AS and AO transgenic lines had few spermatozoa and mainly spermatogonia present OS had less severe effects compared to AS and AO At 6 months, AOS spermatogenesis had completely disappeared | Post-Met exposure, infertility was significantly higher (0% → 68% post exposure) | Yes | Yes | Hsu et al., 2010 | Asp - A-kinase anchoring protein-associated protein (sperm motility) Odf - cytoskeletal structure of the animal sperm tail Sam - sperm acrosomal membrane-associated protein (may play a role in fertilization) Infertility is assessed by offspring reproduction after a 4-month period WT did not experience infertility post Met exposure Shows before and after exposure, effects on sperm and reproduction
Zebrafish (Danio rerio) TG Odf | Post-Met exposure, infertility was significantly higher (0% → 59.1% post exposure) | Yes | Yes
Zebrafish (Danio rerio) TG Sam | Post-Met exposure, infertility was significantly higher (0% → 54.1% post exposure) | Yes | Yes
Zebrafish (Danio rerio) TG Asp-Odf | Post-Met exposure, infertility increased significantly (0% → 85.7% post exposure) | Yes | Yes
Zebrafish (Danio rerio) TG Asp-Sam | Post Met exposure, infertility increased significantly (0% → 95% post exposure) | Yes | Yes
Zebrafish (Danio rerio) TG Odf-Sam | Post-Met exposure, infertility increased significantly (0% → 76.4% post exposure) | Yes | Yes
Zebrafish (Danio rerio) TG Asp-Odf-Sam | Post-Met exposure, infertility increased significantly (0% → 100% post exposure) | Yes | Yes
Roach (Rutilus rutilus) | Mature adult roach collected from both reference and river (effluent contaminated) sites during two consecutive spawning seasons; artificially induced to spawn in laboratory | Volume of milt released from spermiating male fish significantly lower in the intersex fish than in the reference males Most fish that did not spermiate had testes that were clearly immature | Fertilization rate significantly reduced when sperm from intersex males used to fertilize eggs collected from females | Yes | Yes | Jobling et al., 2002 |
Japanese medaka (Oryzias latipes) | Adult medaka exposed for 21 days to 29.3, 55.7, 116, 227, and 463 ng/l 17β-estradiol (E2) | GSI of male medaka exposed to 463 ng/l E2 significantly less than control fish In males exposed to 463 ng/l, a few oocytes were observed in the testis, and the testicular tissue was almost completely replaced by connective tissue Accompanied by presence of macroscopic atrophy and degenerated spermatozoa and spermatocytes suggest a lack of spermatogenesis | Fertility of medaka exposed to 463 ng/l E2 were significantly less compared with those of the control fish | Yes | Yes | Kang et al., 2002 |
Zebrafish (Danio rerio) | Founder fish with originally mlh1 mutation was crossed out twice to WT fish of the TL line from which the founder was generated. | Decreased weight of post-meiotic cells compared to WT. Increased # and proportion of spermatogenic stages prior to spermatids compared to WT. Increase in apoptotic cells Spermatozoa significantly reduced (0.1 mg vs 1.8 mg in WT); some spermatozoa were visible in testes of all mutant fish | Reduced fertilization rates under standard breeding conditions (0.4%) From 118 crosses, 28 contained fertilized eggs. Total # of fertilized eggs is 86 out of 22266 eggs. Eggs that are fertilized are malformed embryos and aneuploid | Yes | Yes | Leal et al., 2008 | Mlh1 is a member of DNA mismatch repair machinery and essential for stabilization of crossovers during first meiotic division
Zebrafish (Danio rerio) | 3-month-old fish exposed to 10 ug/L of DEHP for 3 months | No significant changes in percentages of spermatogonia, spermatocytes or spermatids | Slightly reduced but non-significant | No | No | Ma et al., 2018 | Semi-static system for all 3 exposures; half water renewed daily; whole water renewed weekly
3-month-old fish exposed to 30 ug/L of DEHP for 3 months | No significant changes in percentages of spermatogonia, spermatocytes or spermatids | Reduced but non-significant | No | No
3-month-old fish exposed to 100 ug/L of DEHP for 3 months | Percent of spermatocytes increased significantly by 27.4% Significant decrease of 32.2% in spermatids | Decreased fertilization rate by 22% | Yes | Yes
Zebrafish (Danio rerio) | Multi-generational study to 0.5 and 5 ng/L ethynylestradiol (EE2) or 5 ng/L 17β-estradiol (E2) | None of the males exposed to 5 ng/L EE2 had normal testes; 43% had gonads not fully differentiated | 5 ng/L EE2 resulted in complete population failure of F1 with no fertilization Proportion of nonviable eggs significantly higher for all treatments compared to control | | | Nash et al., 2004 |
Zebrafish (Danio rerio) | Targeted genetic disruption of fdx1b using a TALEN approach | Reduced sperm count compared to control (p=0.0097%) sox9a downregulation igf3 and insl3 downregulation nanos2 and piwil1 upregulation | Infertile under standard breeding despite being able to cause spawning of eggs (0% fertilization) Fertile during in vitro but no data shown | Yes | Yes | Oakes et al., 2019 | fdx1b is an electron- providing cofactor for steroidogenic cytochrome P450.
Sea Urchin (Paracentrotus lividus) | 10 uM of metergoline in the presence of eggs and sperm in a 2:1 ratio | Without 0.1 mM of serotonin, experienced a significant decrease in sperm motility % (100% in control vs 60%) | Fertilization of eggs decreased to around 50% | Yes | Yes | Parisi et al., 1984 | Serotonin antagonist - metergoline
20 uM of metergoline in the presence of eggs and sperm in a 2:1 ratio | Without 0.1 mM of serotonin, experienced a significant decrease in sperm motility % greater than 10 uM (50%) | Fertilization of eggs decreased to around 20% | Yes | Yes
30 uM of metergoline in the presence of eggs and sperm in a 2:1 ratio | Without and with 0.1 mM of serotonin, experienced a significant decrease in sperm motility % greater than 20 uM (20%) | Fertilization of eggs decreased to around 10% | Yes | Yes

Empirical evidence:
- Dose concordance
- When exposed to 50 mg DEHP kg-1 via intraperitoneal injection for 10 days, zebrafish (Danio rerio) experienced a reduction in the proportion of spermatozoa present compared to the control group. However, the zebrafish did not experience a significant decrease in fertilization success. Whereas when exposed to 5000 mg of DEHP kg-1 the same method, it experienced both a reduction in spermatozoa and fertilization success (Uren-Webster et al., 2010).
- Spermatozoa from mice (Mus musculus) exposed to 0.0001, 0.01, and 1 µM for 6 hours did not experience any significant changes in sperm motility parameters, fertilization rate, and developmental success. However, when exposed to 100 µM for 6 hours, spermatozoa experienced significant decreases in sperm motility parameters, fertilization rate, and developmental success (Rahman et al., 2014).
- Temporal concordance
- At 40-, 45-, and 65-days post fertilization(dpf), Fshr and lhcgr double mutant zebrafish (Danio rerio) encountered arrest of spermatogonial stage with apoptotic oocyte-like germ cells and at 90 dpf, the double knockouts were completely infertile (Zhang et al., 2015).
- At 65 dpf, zebrafish (Danio rerio) exposed to 10 uM of BPA experienced significantly reduced size of testis and delayed spermatogenesis. At 120 dpf, the same zebrafish were completely infertile and unable to induce egg laying by females (Song et al., 2020).
Table 3: Concordance Table (R - S)
Species | Experimental design | Evidence of Impaired Spermatogenesis (IS) | Evidence of Impaired Fertility (IR) | IS observed? | IR observed? | Citation | Notes
Mice (ICR) | Spermatozoa was collected from sexually-mature male mice and exposed to 0.0001 uM of BPA for 6 h in air | No significant differences seen in sperm motility parameters compared to control however a slight decrease was seen in curvilinear velocity and average path velocity | Experienced a non-significant decrease in cleavage and blastocyst formation | No | No | Rahman et al., 2014 | Experiment exposed spermatozoa to BPA for a short period of time rather than the animal
Spermatozoa was collected from sexually-mature male mice and exposed to 0.01 uM of BPA for 6 h in air | No significant differences seen in sperm motility parameters compared to control but did experience a small decrease in curvilinear velocity and average path velocity | Experienced a non-significant decrease in cleavage and blastocyst formation | No | No |
Spermatozoa was collected from sexually-mature male mice and exposed to 1 uM of BPA for 6 h in air | No significant differences seen in sperm motility parameters however did experience decrease in all parameters but # of motile spermatozoa | Experienced a non-significant decrease in cleavage and blastocyst formation | No | No |
Spermatozoa was collected from sexually-mature male mice and exposed to 100 uM of BPA for 6 h in air | Significantly decreased percentage of motile spermatozoa, curvilinear velocity, average path velocity, and straight-line velocity | Experienced a significant decrease in rates of cleavage(fertilization) and blastocyst formation | Yes | Yes |
Zebrafish (Danio rerio) | Studied a zebrafish line with insertional mutation that disrupts brca2 exon-11 and look at the f2 generation. | Meiotic arrest of spermatocytes Observed spermatogonia and spermatocytes but no spermatids and sperm at 32 dpf vs WT who had all stages of spermatogenesis. Detection of active-caspase-3 (marker of apoptosis) | Infertile under standard breeding where female egg spawning was induced (0% vs 80% in WT) | Yes | Yes | Rodriguez-Mari et al., 2011 | BRCA2 - human tumor suppressor gene
Zebrafish (Danio rerio) | ENU mutagenesis screen to find mutations that lead to defects in gonadogenesis 3 mutants focused on (its, isa, imo) | Post meiotic germ cells absent at 3 months old (found aberrant germ cells instead) Only spermatogonia and primary spermatocytes were present Its mutant fail to progress past the leptotene stage isa and imo, spermatocytes fail to progress past the zygotene stage Arrest at prophase I as seen through increased Sycp3 expression Arrest occurs during zygotene stage as no pachytene stage spermatocytes were present Absent y-H2AX signals in isa and imo mutants | Decreased fertilization rates in cells from mutant testes (<2% vs 41.9 in heterozygotes and 65.8 in WT) its 0.2% fertilization rate vs 56% isa 1.3% FR vs 65.8 in WT imo 0.2% FR vs 41.9% in WT Infertility under standard breeding conditions (could induce spawning but unfertilized eggs) | Yes | Yes | Saito et al., 2011 | ENU= N‐ethyl‐N‐nitrosourea
Zebrafish (Danio rerio) | HSF5 mutants obtained by CRISPR/Cas9 technology targeting exon2 | Loss of spermatozoa along with increase in primary spermatocytes compared to WT Decrease in sperm count and sperm motility Altered morphology (microtubule arrangement, flagellar axoneme, sperm heads) Accumulation of cells during leptotene and zygotene-pachytene stages | No viable offspring when mutants were crossed with any types of females Lethality of embryos via in vitro fertilization with WT females (before 1 dpf) | Yes | Yes | Saju et al., 2018 | Heat shock protein 5
Medaka (Oryzias latipes) | Mature fish exposed to ethinylestradiol (EE2) concentrations of 32.6, 63.9, 116, 261, and 488 ng/L for 21 d under ﬂow-through conditions | Testicular tissue composed of abnormally developed connective tissue, with only a few sper-matozoa and spermatocytes compared to control | Reduction in fertility was associated with cessation of spawning at 448 ng/L | Yes | Yes | Seki et al., 2002 |
Mice | Generation of Rfx-2-deficient mice using embryonic stem cell that insert itself into the 1st intron of Rfx2 gene. | Absence of sperm in testes Observed clusters of abnormal symplasts of round spermatids in mutants while normal spermatids in WT Spermatogonial cells and spermatocytes were normal in mutants Tnp1 and Tnp2 downregulated | Infertility under standard breeding conditions (normal mating and plugging behavior) | Yes | Yes | Shawlot et al., 2015 | RFX transcription factors are key regulators of ciliogenesis in vertebrates
Zebrafish (Danio rerio) | Zebrafish line established with Brca2 nonsense mutation in exon 11 | Spermatogenesis was arrested in testes from homozygotes with only spermatogonia and primary spermatocytes present (normal in WT and heterozygotes) Increased # of spermatocysts containing spermatocytes with meiotic nuclear morphology (when compared to WT and hetero). Increased spermatocyte apoptosis in homozygotes. | Infertile under standard breeding despite being able to induce egg laying (0% fertilization) | Yes | Yes | Shive et al., 2010 | BRCA2 is a component of DNA repair machinery and mediates homologous recombination in somatic cells and meiotic recombination in germ cells
Zebrafish (Danio rerio) | Exposed to 1 uM of BPA from 20 to 150 dpf | At 65 dpf, significantly reduced size of testis and delayed spermatogenesis Majority of cells were cystic spermatogonia with only a few cysts entering spermatocytes and few spermatozoa At 100 and 150 dpf, comparable level of spermatozoa to positive control | Fertility significantly reduced compared to control (~50% vs 85%) Fertilization rate of eggs fertilized by the sperm from BPA-treated males similar to control | Yes | Yes | Song et al., 2020 | Spawning test done from 100-140 dpf; fertility defined as spawning rate (ratio of spawned fish number/total; Figure 4D); fertilization rate defined as the ratio of fertilized eggs to spawned eggs (Figure 4E)
Exposed to 10 uM of BPA from 20 to 150 dpf | At 65 dpf, no mature spermatozoa observed vs control which showed normal spermatogenesis At 100 and 150 dpf, small amount of spermatozoa were observed but significantly lower vs 1 uM and positive control | Completely infertile and unable to spawn | Yes | Yes
Zebrafish (Danio rerio) | 3 months of adult exposure to a daily amount of 30 mg/L COD | Reduced percentage of sperm motile time and motile mean path velocity in exposed group Sperm progressive and progressive motile mean path velocity also reduced | Percentage of hatching rate of zebrafish in exposed group was decreased in 72 h compared to control (delayed embryo hatching time) | Yes | Yes | Su et al., 2021 | COD (chemical oxygen demand); commonly used parameter to reflect contamination by ODPs (oxygen-demanding pollutants)

Uncertainties and inconsistencies:
- When exposed to 10 and 100 ng/L of EE2 for 62 days leading to spawning, Rainbow trout (Oncorhynchus mykiss) experienced a decrease in GSI and increases in sperm concentration and spermatocrit. However, there were no significant changes to spermatogenesis. Despite this, there was a decrease in viability of embryos. (Schultz et al., 2003)
- Male Sprague-Dawley rats (Rattus norvegicus) fed a high fat diet(allowing them to develop Non-alcoholic fatty liver disease) experienced decreased testosterone levels along with reduced sperm number and motility. However, this did not affect fertility of the rats (Li et al., 2013).
Table 4: Concordance Table (T-Z)
Species | Experimental design | Evidence of Impaired Spermatogenesis (IS) | Evidence of Impaired Fertility (IR) | IS observed? | IR observed? | Citation | Notes
Zebrafish (Danio rerio) | TALEN mRNAs injected into one-cell stage zebrafish embryos to generate parent gen that was outcrossed with WT for F1 F1 was then self-crossed for mutants Targeted the androgen receptor (AR) | Upregulation of amh and gsdf Downregulation igf3 Reduced # of sperm Reduction in # of germ cells observed in AR mutant fish Increased proportion of pre-spermatids sperm cells | Reduced in vitro fertilization (20%) Failed to induce spawning | Yes | Yes | Tang et al., 2018 | Androgen receptor
Mice | Disruption of Protein C inhibitor (PCI) through combining mutant embryonic stem cells with swiss morula embryos to create mutants F1 heterozygous mice were then bred to create an F2 that was subsequently used in the study | Morphologically abnormal sperm Reduced motility (12.5%) compared to control (51.5%) Apoptotic spermatocytes likely due to destruction of Sertoli cells | Reduced in vivo fertilization rate (n=416 blastocysts) (0.5%) vs control (n= 420 blastocysts) (94%) In vivo fertilization rate: only 0.5% (n=416) oocytes were fertilized and developed into the blastocyst stage compared to PCI+/+ or PCI+/– males (92% (n = 415) and 94% (n = 420), respectively) Infertile under standard breeding despite showing signs of normal sexual activity | Yes | Yes | Uhrin et al., 2000 | PCI - inhibitor of anticoagulant serine protease activated protein C and a variety of proteases PCI is largely present in seminal plasma and is responsible for inhibiting acrosin
Zebrafish (Danio rerio) | Adults exposed to 0.5 mg DEHP kg-1 (body weight) for 10 days via intraperitoneal injection | No large observable difference | No significant decrease in fertilization success | No | No | Uren-Webster et al., 2010 | DEHP is phthalate which is a plasticizer in many mass-produced products
Adults exposed to 50 mg DEHP kg-1 for 10 days via intraperitoneal injection | Reduction in the proportion of spermatozoa and an increase in the proportion of spermatocytes | No significant decrease in fertilization success | Yes | No
Adults exposed to 5000 mg DEHP kg-1 for 10 days via intraperitoneal injection | Reduction in the proportion of spermatozoa and an increase in the proportion of spermatocytes | Reduction of fertilization success of oocytes spawned by females especially during the second 5-day period | Yes | Yes
Marine medaka (Oryzias melastigma) | Multi-generational study evaluating hypoxia; initial exposure sexually mature fish (F0) for 1 month; F1H and F2H reared in hypoxic conditions; F1T and FT2 reared in normoxia | Significant decrease in curvilinear velocity, straight line velocity and average path velocity of sperm (FO, F1H and F2H) Decrease in percentage of spermatids, number of spermatids, and increases in interstitial space of the testis (F1H, F2T, F3H) | Percentage of fertilization success significantly reduced in F1 | Yes | Yes | Wang et al., 2016 |
Mice (C57BL/6) | Knockout of BRD7 was done through Cre/loxP and flp/FRT recombination and embryonic cells to create a positive clone that was then used to create BRD7-deficient mice | Irregular head shape Deformed acrosome Post-meiotic development of elongating spermatids disruption Increased proportion of abnormal spermatids (49.95 ± 7.13% of round spermatids, 67.84 ± 3.51% of elongating spermatids, 80.65 ± 5.8 % of condensing spermatids and 100% of condensed spermatids) Downregulation of various spermatogenic markers | Infertile under standard breeding despite showing signs of normal sexual activity | Yes | Yes | Wang et al., 2016 | BRD7 is a bromodomain gene that inhibits cell growth and cell cycle progression and is a co-factor for p53 BRD7 has high expression in mice testes
Flies (Drosophila) | CRISPR/Cas9-mediated genome editing to SNP locus | 64% of cysts contained germ cells and only 25% of those progressed to spermatocyte stage in mutants Lacked mature sperm Lack of mei-p26 protein which facilitates transition from amplifying to differentiating spermatogonia Accumulation of mitotic spermatogonia that fail to differentiate into spermatocytes | Reduced fertility rate (70%) Some were completely sterile | Yes | Yes | Wu et al., 2016 |
Zebrafish (Danio rerio) | TALEN target of the 1st exon of mettl3 that is injected into WT zebrafish embryos which are raised and outcrossed with WT to obtain F1 F1 outcrossed again for F2 then F2 self-crossed. | Sperm motility reduced (average path velocity, curvilinear velocity, and straight-line velocity) Decreased male GSI (0.62%) compared to WT (1.02%) Reduced # of mature sperm Increased proportions of spermatogonia (24.4% vs 7.5% in WT) and spermatocytes (56.1% vs 26.7% in WT) Decreased proportion of spermatozoa (10.4% vs 50.1% in WT) | Decreased standard breeding rates (48.8.% vs 91.4% in WT) 8.1% of mutant male x WT female spawned successfully vs 94.4% in WT | Yes | Yes | Xia et al., 2018 | MEttl3 - multicomponent methyltransferase complex
Zebrafish (Danio rerio) | CRISPR/Cas9 gene targeting of E2f5 | Reduced # of spermatozoa compared to WT Increased % of spermatocytes at leptotene and zygotene stages compared to WT Suggests arrest at zygotene stage due to strong y-H2AX staining during mid-leptotene stage Arrested during prophase I Increased apoptosis | Decreased fertilization rates (3% vs 94% in WT) under standard breeding conditions | Yes | Yes | Xie et al., 2020 | E2f5 is a transcriptional repressor during cell-cycle progression
Marine medaka (Oryzias melastigma) | 0.1 mg/L of DEHP for 6 months from larval stage | Increased GSI vs control (1.18 vs 0.81) Contained mostly spermatocytes (Sp) and spermatids (Sd) with few spermatozoa especially in this treatment | Decreased fertilization success vs control (84.12% vs 94.21%) | Yes | Yes | Ye et al., 2014 | DEHP - phthalate MEHP - active metabolite of DEHP
0.5 mg/L of DEHP for 6 months from larval stage | Increased GSI vs control (1.05 vs 0.81) Contained mostly Sp and Sd with few spermatozoa | Decreased fertilization success vs control (81.61% vs 94.21%) | Yes | Yes
0.1 mg/L of MEHP for 6 months from larval stage | Increased GSI vs control (1.09 vs 0.81) Contained mostly Sp and Sd with few spermatozoa | Decreased fertilization success vs control (87.46% vs 94.21%) | Yes | Yes
0.5 mg/L of MEHP for 6 months from larval stage | Increased GSI vs control (1.03 vs 0.81) Contained mostly Sp and Sd with few spermatozoa | Decreased fertilization success vs control (82.16% vs 94.21%) | Yes | Yes
Zebrafish (Danio rerio) | fshr mutant zebrafish line created using TALEN-induced gene knockout | At 40 dpf, control (heterozygotes) could induce spermatogenesis whereas mutants remained undeveloped At 45 and 65 dpf, testes in mutant males showed significant retardation in growth with delayed spermatogenesis and arrest at spermatogonial stage vs control who had mature spermatozoa At 90 dpf, testes of most mutant males were normal and could induce normal fertilization Testes of mutant males that failed to spawn showed retarded spermatogenesis, fewer spermatocytes and more abundant spermatogonia | At 90 dpf, 7 out of 10 fshr mutant males could induce spawning with normal fertilization | Yes | No | Zhang et al., 2015 | fshr mutant zebrafish develop as all-male population and the mutants who could not induce spawning are believed to be females who had follicles arrested 105-d fshr mutant zebrafish well developed testis with degenerating oocytes
lhcgr mutant zebrafish line created using TALEN-induced gene knockout | No observable differences between control and mutants | No observable differences between control and mutants | No | No
Fshr and lhcgr double mutant zebrafish line created using TALEN-induced gene knockout | Arrest of spermatogonial stage with apoptotic oocyte-like germ cells early on Underdeveloped testis and retarded spermatogenesis at adult stage | At 90 dpf, double knockout completely infertile | Yes | Yes

Known modulating factors:
- Fertilization success in Chinook salmon (Oncorhynchus tshawytscha) was significantly biased towards the male whose sperm swam fastest in the female’s ovarian fluid (Rosengrave et al., 2016).
- Seminal plasma pH(R2=0.525) is positively correlated with fertilization rate in Rainbow Trout (Oncorhynchus mykiss) and African catfish (Clarias gariepinus) (Lahnsteiner et al., 1998, Mansour et al., 2005).

Quantitative understanding:
Quantitative understanding is shown bellow.

Response-response relationship:
- Lahnsteiner et al.(1998) determined that fertilization rate in Rainbow Trout (Oncorhynchus mykiss) can be described by sperm motility rate(y=0.72x * 25.99 where y is fertilization rate and x is sperm motility rate, R=0.594, P < 0.001), seminal plasma pH(R2=0.525, P < 0.001), and spermatozoal respiration activation(R2=0.554, P < 0.001). They found a positive correlation between % of motile spermatozoa and total swimming velocity with fertilization rate (P < 0.001) and % of immotile spermatozoa inversely. The 2 parameters accounted for 65% of total variance in fertilization rate.
- Relative sperm velocity(p=0.008) and longevity (p < 0.0001) showed significant association with sperm competition success in Atlantic salmon (Salmo salar). Males with faster spermatozoa achieved greater fertilization success. (Gage et al., 2004)
- Highly significant correlations were found between sperm motility (R=0.932, p < 0.001) and fertilization rate in Rainbow Trout (Oncorhynchus mykiss) (Ciereszko and Dabrowski, 1993).

Time scale:
- The duration of spermatogenesis in humans (Homo sapiens) is reported to be 74 days (Griswold, M.D, 2016). Consequently, effects on spermatogenesis may not manifest as observable impacts on fertility until perhaps 74 days after impacts on spermatogenesis began. This may vary depending on the stage(s) of spermatogenesis that are impacted by the stressor.
- The duration of the meiotic and spermiogenic phases in zebrafish (Danio rerio) is reported to be 6 days which means there could be a delay of at least 6 days before signs of impaired fertility may be detected (Leal et al., 2009).

Feedback loops:
Feedforward/feedback loops haven’t been evaluated yet. However, given that fertilization pertains to the interaction between sperm and oocyte, it seems unlikely that fertilization rates (external to the male) would feedback on and impact spermatogenesis.

Taxonomic applicability:
- Taxonomic Applicability: Spermatogenesis is one of the most conserved biological processes from Drosophila to humans (Wu et al., 2016). As a result, animals who utilize sexual reproduction as their way to produce offspring are heavily reliant on spermatogenesis being effective and normal (Kang et al., 2015). There are studies on reproduction and spermatogenesis across a multitude of taxas.
- Sex Applicability: Spermatogenesis is a male-specific process (Tang et al., 2018, Wu et al., 2015, Kang et al., 2015, Wang et al., 2015). Thus, the present relationship is only relevant for males.
- Life Stage Applicability: Spermatogenesis and reproduction are only relevant for sexually-mature adults.

References:
Aramli, M. S., & Nazari, R. M. (2014). Motility and fertility of cryopreserved semen in Persian sturgeon, Acipenser persicus, stored for 30-60 min after thawing. Cryobiology, 69(3), 500–502. https://doi.org/10.1016/j.cryobiol.2014.10.006
Boulanger, G., Cibois, M., Viet, J., Fostier, A., Deschamps, S., Pastezeur, S., Massart, C., Gschloessl, B., Gautier-Courteille, C., & Paillard, L. (2015). Hypogonadism Associated with Cyp19a1 (Aromatase) Posttranscriptional Upregulation in Celf1 Knockout Mice. Molecular and cellular biology, 35(18), 3244–3253. https://doi.org/10.1128/MCB.00074-15
Chen, J., Xiao, Y., Gai, Z., Li, R., Zhu, Z., Bai, C., Tanguay, R. L., Xu, X., Huang, C., & Dong, Q. (2015). Reproductive toxicity of low level bisphenol A exposures in a two-generation zebrafish assay: Evidence of male-specific effects. Aquatic toxicology (Amsterdam, Netherlands), 169, 204–214. https://doi.org/10.1016/j.aquatox.2015.10.020
Chen, J., Jiang, D., Tan, D., Fan, Z., Wei, Y., Li, M., & Wang, D. (2017). Heterozygous mutation of eEF1A1b resulted in spermatogenesis arrest and infertility in male tilapia, Oreochromis niloticus. Scientific reports, 7, 43733. https://doi.org/10.1038/srep43733
Chen, Y., Tang, H., Wang, L., Wei, T., Liu, X., & Lin, H. (2020). New insights into the role of mTORC1 in male fertility in zebrafish. General and comparative endocrinology, 286, 113306. https://doi.org/10.1016/j.ygcen.2019.113306
Chen, Y., Wang, H., Wang, F., Chen, C., Zhang, P., Song, D., Luo, T., Xu, H., & Zeng, X. (2020). Sperm motility modulated by Trpv1 regulates zebrafish fertilization. Theriogenology, 151, 41–51. https://doi.org/10.1016/j.theriogenology.2020.03.032
Ciereszko, A., & Dabrowski, K. (1994). Relationship between biochemical constituents of fish semen and fertility: the effect of short-term storage. Fish physiology and biochemistry, 12(5), 357–367. https://doi.org/10.1007/BF00004300
Dai, X., Shu, Y., Lou, Q., Tian, Q., Zhai, G., Song, J., Lu, S., Yu, H., He, J., & Yin, Z. (2017). Tdrd12 Is Essential for Germ Cell Development and Maintenance in Zebrafish. International journal of molecular sciences, 18(6), 1127. https://doi.org/10.3390/ijms18061127
Egeland, Torvald B, Rudolfsen, Geir, Nordeide, Jarle T, & Folstad, Ivar. (2015). On the relative effect of spawning asynchrony, sperm quantity, and sperm quality on paternity under sperm competition in an external fertilizer. Frontiers in Ecology and Evolution, 3, Frontiers in ecology and evolution, 2015-07-14, Vol.3.
Feitsma, H., Leal, M. C., Moens, P. B., Cuppen, E., & Schulz, R. W. (2007). Mlh1 deficiency in zebrafish results in male sterility and aneuploid as well as triploid progeny in females. Genetics, 175(4), 1561–1569. https://doi.org/10.1534/genetics.106.068171
Gage, M. J., Macfarlane, C. P., Yeates, S., Ward, R. G., Searle, J. B., & Parker, G. A. (2004). Spermatozoal traits and sperm competition in Atlantic salmon: relative sperm velocity is the primary determinant of fertilization success. Current biology : CB, 14(1), 44–47.
Griswold M. D. (2016). Spermatogenesis: The Commitment to Meiosis. Physiological reviews, 96(1), 1–17. https://doi.org/10.1152/physrev.00013.2015
Hamaguchi, S., & Sakaizumi, M. (1992). Sexually differentiated mechanisms of sterility in interspecific hybrids between Oryzias latipes and O. curvinotus. The Journal of experimental zoology, 263(3), 323–329. https://doi.org/10.1002/jez.1402630312
Hsu, C. C., Hou, M. F., Hong, J. R., Wu, J. L., & Her, G. M. (2010). Inducible male infertility by targeted cell ablation in zebrafish testis. Marine biotechnology (New York, N.Y.), 12(4), 466–478. https://doi.org/10.1007/s10126-009-9248-4
Lahnsteiner, F, Berger, B, Weismann, T, & Patzner, R.A. (1998). Determination of semen quality of the rainbow trout, Oncorhynchus mykiss, by sperm motility, seminal plasma parameters, and spermatozoal metabolism. Aquaculture, 163(1), 163-181.
Leal, M. C., Feitsma, H., Cuppen, E., França, L. R., & Schulz, R. W. (2008). Completion of meiosis in male zebrafish (Danio rerio) despite lack of DNA mismatch repair gene mlh1. Cell and tissue research, 332(1), 133–139. https://doi.org/10.1007/s00441-007-0550-z
Leal, M. C., Cardoso, E. R., Nóbrega, R. H., Batlouni, S. R., Bogerd, J., França, L. R., & Schulz, R. W. (2009). Histological and stereological evaluation of zebrafish (Danio rerio) spermatogenesis with an emphasis on spermatogonial generations. Biology of reproduction, 81(1), 177–187. https://doi.org/10.1095/biolreprod.109.076299
Li, Y., Liu, L., Wang, B., Xiong, J., Li, Q., Wang, J., & Chen, D. (2013). Impairment of reproductive function in a male rat model of non-alcoholic fatty liver disease and beneficial effect of N-3 fatty acid supplementation. Toxicology letters, 222(2), 224–232. https://doi.org/10.1016/j.toxlet.2013.05.644
Lor, Y., Revak, A., Weigand, J., Hicks, E., Howard, D. R., & King-Heiden, T. C. (2015). Juvenile exposure to vinclozolin shifts sex ratios and impairs reproductive capacity of zebrafish. Reproductive toxicology (Elmsford, N.Y.), 58, 111–118. https://doi.org/10.1016/j.reprotox.2015.09.003
Ma, Yan-Bo, Jia, Pan-Pan, Junaid, Muhammad, Yang, Li, Lu, Chun-Jiao, & Pei, De-Sheng. (2018). Reproductive effects linked to DNA methylation in male zebrafish chronically exposed to environmentally relevant concentrations of di-(2-ethylhexyl) phthalate. Environmental Pollution (1987), 237, 1050-1061.
Mansour, Nabil, Ramoun, Adel, & Lahnsteiner, Franz. (2005). Quality of testicular semen of the African catfish Clarias gariepinus (Burchell, 1822) and its relationship with fertilization and hatching success. Aquaculture Research, 36(14), 1422-1428.
Oakes, J. A., Li, N., Wistow, B., Griffin, A., Barnard, L., Storbeck, K. H., Cunliffe, V. T., & Krone, N. P. (2019). Ferredoxin 1b Deficiency Leads to Testis Disorganization, Impaired Spermatogenesis, and Feminization in Zebrafish. Endocrinology, 160(10), 2401–2416. https://doi.org/10.1210/en.2019-00068
Parisi, E., De Prisco, P., Capasso, A., & del Prete, M. (1984). Serotonin and sperm motility. Cell biology international reports, 8(2), 95. https://doi.org/10.1016/0309-1651(84)90075-4
Rahman, M. S., Kwon, W. S., Lee, J. S., Yoon, S. J., Ryu, B. Y., & Pang, M. G. (2015). Bisphenol-A affects male fertility via fertility-related proteins in spermatozoa. Scientific reports, 5, 9169. https://doi.org/10.1038/srep09169
Rodríguez-Marí, A., Wilson, C., Titus, T. A., Cañestro, C., BreMiller, R. A., Yan, Y. L., Nanda, I., Johnston, A., Kanki, J. P., Gray, E. M., He, X., Spitsbergen, J., Schindler, D., & Postlethwait, J. H. (2011). Roles of brca2 (fancd1) in oocyte nuclear architecture, gametogenesis, gonad tumors, and genome stability in zebrafish. PLoS genetics, 7(3), e1001357. https://doi.org/10.1371/journal.pgen.1001357
Rosengrave, P., Montgomerie, R., & Gemmell, N. (2016). Cryptic female choice enhances fertilization success and embryo survival in chinook salmon. Proceedings. Biological sciences, 283(1827), 20160001. https://doi.org/10.1098/rspb.2016.0001
Saito, K., Siegfried, K. R., Nüsslein-Volhard, C., & Sakai, N. (2011). Isolation and cytogenetic characterization of zebrafish meiotic prophase I mutants. Developmental dynamics : an official publication of the American Association of Anatomists, 240(7), 1779–1792. https://doi.org/10.1002/dvdy.22661
Saju, J. M., Hossain, M. S., Liew, W. C., Pradhan, A., Thevasagayam, N. M., Tan, L., Anand, A., Olsson, P. E., & Orbán, L. (2018). Heat Shock Factor 5 Is Essential for Spermatogenesis in Zebrafish. Cell reports, 25(12), 3252–3261.e4. https://doi.org/10.1016/j.celrep.2018.11.090
Schultz, I. R., Skillman, A., Nicolas, J. M., Cyr, D. G., & Nagler, J. J. (2003). Short-term exposure to 17 alpha-ethynylestradiol decreases the fertility of sexually maturing male rainbow trout (Oncorhynchus mykiss). Environmental toxicology and chemistry, 22(6), 1272–1280.
Shawlot, W., Vazquez-Chantada, M., Wallingford, J. B., & Finnell, R. H. (2015). Rfx2 is required for spermatogenesis in the mouse. Genesis (New York, N.Y. : 2000), 53(9), 604–611. https://doi.org/10.1002/dvg.22880
Shimizu, N., & Matsuda, M. (2019). Identification of a Novel Zebrafish Mutant Line that Develops Testicular Germ Cell Tumors. Zebrafish, 16(1), 15–28. https://doi.org/10.1089/zeb.2018.1604
Shive, H. R., West, R. R., Embree, L. J., Azuma, M., Sood, R., Liu, P., & Hickstein, D. D. (2010). brca2 in zebrafish ovarian development, spermatogenesis, and tumorigenesis. Proceedings of the National Academy of Sciences of the United States of America, 107(45), 19350–19355. https://doi.org/10.1073/pnas.1011630107
Song, W., Lu, H., Wu, K., Zhang, Z., Shuk-Wa Lau, E., & Ge, W. (2020). Genetic evidence for estrogenicity of bisphenol A in zebrafish gonadal differentiation and its signalling mechanism. Journal of hazardous materials, 386, 121886. https://doi.org/10.1016/j.jhazmat.2019.121886
Su, Y., He, L., Zhao, K., Zhang, H., Mao, Z., & Liu, C. (2021). Chronic exposure to organic oxygen-demanding pollutants at an environmentally realistic concentration affects sperm motility in zebrafish. Environmental toxicology and pharmacology, 81, 103523. https://doi.org/10.1016/j.etap.2020.103523
Tang, H., Chen, Y., Wang, L., Yin, Y., Li, G., Guo, Y., Liu, Y., Lin, H., Cheng, C., & Liu, X. (2018). Fertility impairment with defective spermatogenesis and steroidogenesis in male zebrafish lacking androgen receptor. Biology of reproduction, 98(2), 227–238. https://doi.org/10.1093/biolre/iox165
Uhrin, P., Dewerchin, M., Hilpert, M., Chrenek, P., Schöfer, C., Zechmeister-Machhart, M., Krönke, G., Vales, A., Carmeliet, P., Binder, B. R., & Geiger, M. (2000). Disruption of the protein C inhibitor gene results in impaired spermatogenesis and male infertility. The Journal of clinical investigation, 106(12), 1531–1539. https://doi.org/10.1172/JCI10768
Uren-Webster, Tamsyn M, Lewis, Ceri, Filby, Amy L, Paull, Gregory C, & Santos, Eduarda M. (2010). Mechanisms of toxicity of di(2-ethylhexyl) phthalate on the reproductive health of male zebrafish. Aquatic Toxicology, 99(3), 360-369.
Wang, H., Zhao, R., Guo, C., Jiang, S., Yang, J., Xu, Y., Liu, Y., Fan, L., Xiong, W., Ma, J., Peng, S., Zeng, Z., Zhou, Y., Li, X., Li, Z., Li, X., Schmitt, D. C., Tan, M., Li, G., & Zhou, M. (2016). Knockout of BRD7 results in impaired spermatogenesis and male infertility. Scientific reports, 6, 21776. https://doi.org/10.1038/srep21776
Wu, H., Sun, L., Wen, Y., Liu, Y., Yu, J., Mao, F., Wang, Y., Tong, C., Guo, X., Hu, Z., Sha, J., Liu, M., & Xia, L. (2016). Major spliceosome defects cause male infertility and are associated with nonobstructive azoospermia in humans. Proceedings of the National Academy of Sciences of the United States of America, 113(15), 4134–4139. https://doi.org/10.1073/pnas.1513682113
Xia, H., Zhong, C., Wu, X., Chen, J., Tao, B., Xia, X., Shi, M., Zhu, Z., Trudeau, V. L., & Hu, W. (2018). Mettl3 Mutation Disrupts Gamete Maturation and Reduces Fertility in Zebrafish. Genetics, 208(2), 729–743. https://doi.org/10.1534/genetics.117.300574
Xie, H., Kang, Y., Wang, S., Zheng, P., Chen, Z., Roy, S., & Zhao, C. (2020). E2f5 is a versatile transcriptional activator required for spermatogenesis and multiciliated cell differentiation in zebrafish. PLoS genetics, 16(3), e1008655. https://doi.org/10.1371/journal.pgen.1008655
Xu, K., Wen, M., Duan, W., Ren, L., Hu, F., Xiao, J., Wang, J., Tao, M., Zhang, C., Wang, J., Zhou, Y., Zhang, Y., Liu, Y., & Liu, S. (2015). Comparative analysis of testis transcriptomes from triploid and fertile diploid cyprinid fish. Biology of reproduction, 92(4), 95. https://doi.org/10.1095/biolreprod.114.125609
Ye, Ting, Kang, Mei, Huang, Qiansheng, Fang, Chao, Chen, Yajie, Shen, Heqing, & Dong, Sijun. (2014). Exposure to DEHP and MEHP from hatching to adulthood causes reproductive dysfunction and endocrine disruption in marine medaka (Oryzias melastigma). Aquatic Toxicology, 146, 115-126.
Yu, G., Zhang, D., Liu, W., Wang, J., Liu, X., Zhou, C., Gui, J., & Xiao, W. (2018). Zebrafish androgen receptor is required for spermatogenesis and maintenance of ovarian function. Oncotarget, 9(36), 24320–24334. https://doi.org/10.18632/oncotarget.24407
Zhang, Z., Lau, S. W., Zhang, L., & Ge, W. (2015). Disruption of Zebrafish Follicle-Stimulating Hormone Receptor (fshr) But Not Luteinizing Hormone Receptor (lhcgr) Gene by TALEN Leads to Failed Follicle Activation in Females Followed by Sexual Reversal to Males. Endocrinology, 156(10), 3747–3762. https://doi.org/10.1210/en.2015-1039